# CHRNB4
Type: protein
Organism: Homo sapiens
Identifier: P30926
Protein name: Neuronal acetylcholine receptor subunit beta-4

Targets:
- CHRNB4 is a component of Neuronal nicotinic acetylcholine receptor complex, alpha3-alpha5-beta4 (complex). PMID 25460185
- CHRNB4 is a component of Neuronal nicotinic acetylcholine receptor complex, alpha3-alpha6-beta4 (complex). PMID 25460185